Regulated entity: FOXO3
Type: protein
Organism: Homo sapiens
Identifier: O43524
Protein name: Forkhead box protein O3

Curated causal relations that act on it:
1. HDAC1 (Histone deacetylase 1) up-regulates the activity of FOXO3 by deacetylation.
  Evidence (PMID 24463822; Mus musculus): The ability of HDAC1 to cause muscle atrophy required its deacetylase activity and was linked to the induction of several atrophy genes by HDAC1, including atrogin-1, which required deacetylation of FoxO3a
2. SIRT1 (NAD-dependent protein deacetylase sirtuin-1) up-regulates the activity of FOXO3 by deacetylation.
  Evidence (PMID 14976264; Homo sapiens): Sirt1 increased foxo3's ability to induce cell cycle arrest and resistance to oxidative stress
3. PPP2CA (Serine/threonine-protein phosphatase 2A catalytic subunit alpha isoform) up-regulates FOXO3 by dephosphorylation at Ser253 (APRRRAVsMDNSNKY), Thr32 (QSRPRSCtWPLQRPE).
  Evidence (PMID 20110348; Homo sapiens): Protein phosphatase 2a reactivates foxo3a through a dynamic interplay with 14-3-3 and aktpp2a-mediated dephosphorylation of t32/s253 is required for dissociation of 14-3-3, nuclear translocation, and transcriptional activation of foxo3a.
4. PPP2CA (Serine/threonine-protein phosphatase 2A catalytic subunit alpha isoform) up-regulates the activity of FOXO3 by dephosphorylation at Thr32 (QSRPRSCtWPLQRPE).
  Evidence (PMID 20110348; Homo sapiens): Pp2a-mediated dephosphorylation of t32/s253 is required for dissociation of 14-3-3, nuclear translocation, and transcriptional activation of foxo3a.
5. AMPK (complex: PRKAB2, PRKAG1, PRKAA2, PRKAA1, PRKAG3, PRKAG2, PRKAB1) up-regulates the activity of FOXO3 by phosphorylation at Ser626 (SLECDMEsIIRSELM), Ser588 (QTLSDSLsGSSLYST), Ser399 (DNITLPPsQPSPTGG), Ser413 (GLMQRSSsFPYTTKG), Ser555 (RALSNSVsNMGLSES), Thr179 (SSPDKRLtLSQIYEW).
  Evidence (PMID 17711846; in vitro; done): Here, we find that AMPK directly regulates mammalian FOXO3, a member of the FOXO family of Forkhead transcription factors known to promote resistance to oxidative stress, tumor suppression, and longevity. We show that AMPK phosphorylates human FOXO3 at six previously unidentified regulatory sites.Phosphorylation by AMPK leads to the activation of FOXO3 transcriptional activity without affecting FOXO3 subcellular localization.Taken together, these results indicate that AMPK phosphorylates at least six residues of FOXO3 in vitro (Thr179, Ser399, Ser413, Ser555, Ser588, and Ser626).
  Evidence (PMID 17711846; Homo sapiens): Phosphorylation by AMPK leads to the activtion of FOXO3 transcriptional activity without affecting FOXO3 subcellular localization.
  Evidence (PMID 17900900; Homo sapiens): We have recently found that AMPK phosphorylates human FOXO3 in mammalian cells at novel regulatory sites that are distinct from the AKT sites
  Evidence (PMID 22848740; Mus musculus): When AMPK is stimulated, pre-existing FOXO3 becomes reverted toward an active form.
6. CDK6 (Cyclin-dependent kinase 6) up-regulates the activity of FOXO3 by phosphorylation at Ser325 (STVSGRLsPIMASTE).
  Evidence (PMID 28778953; Homo sapiens): CDK6 and cyclin D3 complex phosphorylates FOXO3 on S325. Using cycloheximide (CHX), we observed that CDK6 knockdown decreased FOXO3 stability, particularly in platinum treated cells (Fig XREF_FIG A) and that, following platinum treatment, FOXO3 WT was more stable than the non phosphorylatable mutant FOXO3 S325A (Fig XREF_FIG B).
7. GNA13 (Guanine nucleotide-binding protein subunit alpha-13) up-regulates the activity of FOXO3 by phosphorylation (indirect).
  Evidence (PMID 37392861; Homo sapiens, U-118MG cell): Our results demonstrate that GNA13 expression is negatively correlated with GBM and can suppress tumor metastasis by inhibiting the ERKs signaling pathway and upregulating FOXO3 expression.
8. MAPK14 (Mitogen-activated protein kinase 14) up-regulates FOXO3 by phosphorylation at Ser7 (sPAPLSPL).
  Evidence (PMID 22128155; Homo sapiens): Ogether, our results suggest that p38 phosphorylation of foxo3a on ser-7 is essential for its nuclear relocalization in response to doxorubicin
9. MAPK8 (Mitogen-activated protein kinase 8) up-regulates the activity of FOXO3 by phosphorylation at Ser574 (SAKHQQQsPVSQSMQ).
  Evidence (PMID 27669435; Homo sapiens): As JNK1 phosphorylates FOXO3 at S574, 12 allowing formation of the proapoptotic species, we tested whether FOXO3 acetylation is required for the JNK1-FOXO3 interaction.
10. MAPKAPK5 (MAP kinase-activated protein kinase 5) up-regulates the activity of FOXO3 by phosphorylation at Ser215 (NSIRHNLsLHSRFMR).
  Evidence (PMID 21329882; Homo sapiens): Analysis of mutant alleles of FoxO3a showed that MK5 phosphorylated FoxO3a predominantly at S215, but that mutation of four of the identified sites was required to essentially abolish phosphorylation of FoxO3a by MK5 ("4A") ( Figure 4 C and data not shown). MK5 phosphorylates and activates the transcription factor FoxO3a and potentially other FoxO factors.
11. PRKAA1 (5'-AMP-activated protein kinase catalytic subunit alpha-1) up-regulates the activity of FOXO3 by phosphorylation at Ser399 (DNITLPPsQPSPTGG), Thr179 (SSPDKRLtLSQIYEW), Ser413 (GLMQRSSsFPYTTKG), Ser588 (QTLSDSLsGSSLYST), Ser555 (RALSNSVsNMGLSES), Ser626 (SLECDMEsIIRSELM); acting in AMPK.
  Evidence (PMID 17900900; Caenorhabditis elegans): The energy sensor amp-activated protein kinase (ampk) has been shown to directly phosphorylate foxo factors at six regulatory sites that are distinct from the akt.
  Evidence (PMID 22848740): When AMPK is stimulated, pre-existing FOXO3 becomes reverted toward an active form.
  Evidence (PMID 17711846; Homo sapiens): Phosphorylation by AMPK leads to the activtion of FOXO3 transcriptional activity without affecting FOXO3 subcellular localization.
12. STK4 (Serine/threonine-protein kinase 4) up-regulates FOXO3 by phosphorylation at Ser209 (SSAGWKNsIRHNLSL).
  Evidence (PMID 18394876; Homo sapiens): Bonni and coworkers demonstrated that mst1 can phosphorylate foxo3 (and subsequently, foxo1) principally ser207 (ser212 in foxo1), a conserved site in the forkhead domain. This phosphorylation interdicts 14-3-3 binding, promotes foxo nuclear residence and transcriptional activity.
  Evidence (PMID 22898666; Homo sapiens): Bonni and coworkers demonstrated that mst1 can phosphorylate foxo3 (and subsequently, foxo1) principally ser207 (ser212 in foxo1), a conserved site in the forkhead domain. This phosphorylation interdicts 14-3-3 binding, promotes foxo nuclear residence and transcriptional activity.
13. FOXO3 (Forkhead box protein O3) up-regulates the quantity of FOXO3 by transcriptional regulation.
  Evidence (PMID 22848740): We show that FOXO3 binds and activates its own promoter via a positive autoregulatory feedback loop
14. NR3C1 (Glucocorticoid receptor) up-regulates the quantity of FOXO3 by transcriptional regulation.
  Evidence (PMID 22848740; Mus musculus): We show that FOXO3 is an immediate early glucocorticoid receptor (GR) target, whose transcription is even further enhanced by conditions that mimic metabolic stress.
15. SETD2 (Histone-lysine N-methyltransferase SETD2) increases the expression of FOXO3 by transcriptional regulation (indirect).
  Evidence (PMID 18158893; Homo sapiens): In response to hypoxia, foxo3a transcript levels accumulate in an hif1-dependent way, resulting in enhanced foxo3a activity.
16. TEAD1 (Transcriptional enhancer factor TEF-1) increases the expression of FOXO3 by transcriptional regulation (indirect).
  Evidence (PMID 21211055; Homo sapiens): Tead1 can regulate transcription of the foxo3a gene through the binding to the m-cat element, demonstrated with independent chip-pcr analysis, emsa and luciferase reporter system assay. The over-expression and inhibition analysis suggest that foxo3a was positively regulated by tead1.
17. FLT3 (Receptor-type tyrosine-protein kinase FLT3) down-regulates the activity of FOXO3 (indirect).
  Evidence (PMID 14981546; Mus musculus): Immunoblot analysis indicated an increased level of Foxo3a phosphorylation on residue Thr32, as shown by the appearance of additional slower-migrating phospho-species immediately after induction of FLT3-ITD4 expression
18. PPARGC1A (Peroxisome proliferator-activated receptor gamma coactivator 1-alpha) down-regulates FOXO3 (indirect).
  Evidence (PMID 19491292; Homo sapiens): Nuclear pgc-1alpha and foxo3a respond in a reciprocal manner following aicar treatment.
19. 14-3-3 (protein family: YWHAQ, YWHAB, SFN, YWHAG, YWHAE, YWHAZ, YWHAH) down-regulates FOXO3 by binding.
  Evidence (PMID 1010227; Homo sapiens, prostate gland cancer cell): Progressive increase in akt activation during prostate cancer progression led to increase phosphorylation of foxo3a and binding with 14-3-3, which potentially affected its transcriptional activity in age-specific manner.
  Evidence (PMID 19188143; Homo sapiens, breast cancer cell, prostate gland cancer cell, leukemia cell, glioblastoma cell): In this study, we demonstrate that akt also regulates the activity of fkhrl1, a member of the forkhead family of transcription factors. In the presence of survival factors, akt phosphorylates fkhrl1, leading to fkhrl1's association with 14-3-3 proteins and fkhrl1's retention in the cytoplasm. Akt-dependent phosphorylation of foxo3a (thr32, ser253, and ser315 for human foxo3) enhances foxo3a/14?3?3 Interaction and promotes foxo3a nuclear export to the cytoplasm, resulting in the repression of foxo3a transcriptional function
20. SIRT1 (NAD-dependent protein deacetylase sirtuin-1) down-regulates the activity of FOXO3 by deacetylation.
  Evidence (PMID 24003218; Mus musculus): SIRT1 overexpression reduces muscle wasting by blocking the activation of FoxO1 and 3
  Evidence (PMID 14976264; Homo sapiens, HEK-293 cell): Sirt1 inhibited foxo3's ability to induce cell death.
21. EGLN2 (Prolyl hydroxylase EGLN2) down-regulates the activity of FOXO3 by hydroxylation.
  Evidence (PMID 24990963; Homo sapiens): Prolyl hydroxylation by EglN2 destabilizes FOXO3a by blocking its interaction with the USP9x deubiquitinase. Here we report that EglN2 can hydroxylate FOXO3a on two specific prolyl residues in vitro and in vivo. Hydroxylation of these sites prevents the binding of USP9x deubiquitinase, thereby promoting the proteasomal degradation of FOXO3a.
22. AKT (protein family: AKT1, AKT2, AKT3) down-regulates the activity of FOXO3 by phosphorylation at Ser253 (APRRRAVsMDNSNKY), Thr32 (QSRPRSCtWPLQRPE), Ser315 (DFRSRTNsNASTVSG).
  Evidence (PMID 19188143; Homo sapiens, breast cancer cell, prostate gland cancer cell, leukemia cell, glioblastoma cell): Akt-dependent phosphorylation of foxo3a (thr32, ser253, and ser315 for human foxo3) enhances foxo3a/14?3?3 Interaction and promotes foxo3a nuclear export to the cytoplasm, resulting in the repression of foxo3a transcriptional function
  Evidence (PMID 19188143; Homo sapiens, breast cancer cell, prostate gland cancer cell, leukemia cell, glioblastoma cell): Akt-dependent phosphorylation of foxo3a (thr32, ser253, and ser315 for human foxo3) enhances foxo3a/14-3-3 Interaction and promotes foxo3a nuclear export to the cytoplasm, resulting in the repression of foxo3a transcriptional function
  Evidence (PMID 14981546; Mus musculus): Phosphorylation of Foxo proteins through FLT3-ITD signaling promotes their translocation from the nucleus into the cytoplasm, which requires the presence of conserved Akt phosphorylation sites in Forkhead transcription factors and PI3K activity.
23. AKT (protein family: AKT1, AKT2, AKT3) destabilizes FOXO3 by phosphorylation at Ser315 (DFRSRTNsNASTVSG), Ser253 (APRRRAVsMDNSNKY), Thr32 (QSRPRSCtWPLQRPE).
  Evidence (PMID 19951971): AKT phosphorylates FOXO3a at three conserved sites (Thr32, Ser253 and Ser315), therefore creating binding sites for the 14-3-3 chaperone proteins and leading to the active export of FOXO3a to the cytoplasm where it is targeted for proteasomal degradation.
24. AKT1 (RAC-alpha serine/threonine-protein kinase) destabilizes FOXO3 by phosphorylation at Ser253 (APRRRAVsMDNSNKY), Ser315 (DFRSRTNsNASTVSG), Thr32 (QSRPRSCtWPLQRPE).
  Evidence (PMID 19951971): AKT phosphorylates FOXO3a at three conserved sites (Thr32, Ser253 and Ser315), therefore creating binding sites for the 14-3-3 chaperone proteins and leading to the active export of FOXO3a to the cytoplasm where it is targeted for proteasomal degradation.
25. AKT1 (RAC-alpha serine/threonine-protein kinase) down-regulates the activity of FOXO3 by phosphorylation at Ser253 (APRRRAVsMDNSNKY), Ser315 (DFRSRTNsNASTVSG), Thr32 (QSRPRSCtWPLQRPE).
  Evidence (PMID 19188143; Homo sapiens): Akt-dependent phosphorylation of foxo3a (thr32, ser253, and ser315 for human foxo3) enhances foxo3a/14?3?3 Interaction and promotes foxo3a nuclear export to the cytoplasm, resulting in the repression of foxo3a transcriptional function
  Evidence (PMID 19188143; Homo sapiens): Akt-dependent phosphorylation of foxo3a (thr32, ser253, and ser315 for human foxo3) enhances foxo3a/14-3-3 Interaction and promotes foxo3a nuclear export to the cytoplasm, resulting in the repression of foxo3a transcriptional function
  Evidence (PMID 21798082; Homo sapiens): Akt inactivates protein degradation by phosphorylating and thus repressing the transcription factors of the foxo family, and stimulates protein synthesis via the mammalian target of rapamycin (mtor) and glycogen synthase kinase 3b (gsk3b).
26. AKT2 (RAC-beta serine/threonine-protein kinase) destabilizes FOXO3 by phosphorylation at Ser315 (DFRSRTNsNASTVSG), Ser253 (APRRRAVsMDNSNKY), Thr32 (QSRPRSCtWPLQRPE).
  Evidence (PMID 19951971): AKT phosphorylates FOXO3a at three conserved sites (Thr32, Ser253 and Ser315), therefore creating binding sites for the 14-3-3 chaperone proteins and leading to the active export of FOXO3a to the cytoplasm where it is targeted for proteasomal degradation.
27. AKT2 (RAC-beta serine/threonine-protein kinase) down-regulates the activity of FOXO3 by phosphorylation at Thr32 (QSRPRSCtWPLQRPE), Ser253 (APRRRAVsMDNSNKY), Ser315 (DFRSRTNsNASTVSG).
  Evidence (PMID 19188143; Homo sapiens): Akt-dependent phosphorylation of foxo3a (thr32, ser253, and ser315 for human foxo3) enhances foxo3a/14-3-3 Interaction and promotes foxo3a nuclear export to the cytoplasm, resulting in the repression of foxo3a transcriptional function akt phosphorylates members of the foxo factors (forkhead family of transcription factors), leading to binding of 14-3-3 proteins and cytoplasmic localisation. In particular, akt phosphorylates foxo1 on thr24, ser256 and ser319. Foxo 3alfa and foxo4 are phosphorylated on equivalent sites.
28. AKT3 (RAC-gamma serine/threonine-protein kinase) down-regulates FOXO3 by phosphorylation at Ser315 (DFRSRTNsNASTVSG), Ser253 (APRRRAVsMDNSNKY), Thr32 (QSRPRSCtWPLQRPE).
  Evidence (PMID 19188143; Homo sapiens): Akt-dependent phosphorylation of foxo3a (thr32, ser253, and ser315 for human foxo3) enhances foxo3a/14?3?3 Interaction and promotes foxo3a nuclear export to the cytoplasm, resulting in the repression of foxo3a transcriptional function
29. AKT3 (RAC-gamma serine/threonine-protein kinase) destabilizes FOXO3 by phosphorylation at Ser315 (DFRSRTNsNASTVSG), Thr32 (QSRPRSCtWPLQRPE), Ser253 (APRRRAVsMDNSNKY).
  Evidence (PMID 19951971): AKT phosphorylates FOXO3a at three conserved sites (Thr32, Ser253 and Ser315), therefore creating binding sites for the 14-3-3 chaperone proteins and leading to the active export of FOXO3a to the cytoplasm where it is targeted for proteasomal degradation.
30. CHUK (Inhibitor of nuclear factor kappa-B kinase subunit alpha) down-regulates FOXO3 by phosphorylation at Ser644 (GLDFNFDsLISTQNV); acting in IKK-complex.
  Evidence (PMID 15084260; Homo sapiens): Ikappab kinase promotes tumorigenesis through inhibition of forkhead foxo3a. The tnf treatment of ht-29 cells increased ikk-dependent foxo3 ser644 phosphorylation.
31. CSNK1A1 (Casein kinase I isoform alpha) down-regulates FOXO3 by phosphorylation at Ser321 (NSNASTVsGRLSPIM), Ser318 (SRTNSNAsTVSGRLS).
  Evidence (PMID 20110348; Homo sapiens): Casein kinase (ck) 1 mediates the hierarchical phosphorylation of foxo3a at s318 and s321, which like foxo1 (rena et al., 2002 blue right-pointing triangle, 2004 blue right-pointing triangle), is probably to enhance its rate of nuclear export
  Evidence (PMID 19188143; Homo sapiens, breast cancer cell, prostate gland cancer cell, leukemia cell, glioblastoma cell): Additionally, ck1, dyrk1a, and cdk2 also phosphorylate foxos at various sites to inhibit foxos activity.
32. DYRK1A (Dual specificity tyrosine-phosphorylation-regulated kinase 1A) down-regulates the activity of FOXO3 by phosphorylation at Ser330 (RLSPIMAsTELDEVQ).
  Evidence (PMID 19188143; Homo sapiens): Additionally, ck1, dyrk1a, and cdk2 also phosphorylate foxos at various sites to inhibit foxos activity phosphorylation of foxos by akt, ikk, erk, ck1, cdk2, and dyrk1a universally leads to foxo's inhibition.
33. DYRK1A (Dual specificity tyrosine-phosphorylation-regulated kinase 1A) down-regulates FOXO3 by phosphorylation at Ser330 (RLSPIMAsTELDEVQ).
  Evidence (PMID 19188143; Homo sapiens): Additionally, ck1, dyrk1a, and cdk2 also phosphorylate foxos at various sites to inhibit foxos activity phosphorylation of foxos by akt, ikk, erk, ck1, cdk2, and dyrk1a universally leads to foxo's inhibition.
34. ERK1/2 (protein family: MAPK3, MAPK1) destabilizes FOXO3 by phosphorylation.
  Evidence (PMID 19282669; Homo sapiens; inferred from 70% family members): Phosphorylation of foxo3a by erk1/2 at residues ser 294, ser 344 and ser 425 increases foxo3amdm2 interaction and enhances foxo3a degradation via an mdm2-dependent ubiquitin-proteasome pathway
35. Gbeta (protein family: GNB5, GNB3, GNB1, GNB2, GNB4) destabilizes FOXO3 by phosphorylation.
  Evidence (PMID 19282669; Homo sapiens; inferred from 70% family members): Phosphorylation of foxo3a by erk1/2 at residues ser 294, ser 344 and ser 425 increases foxo3amdm2 interaction and enhances foxo3a degradation via an mdm2-dependent ubiquitin-proteasome pathway
36. IKBKB (Inhibitor of nuclear factor kappa-B kinase subunit beta) down-regulates FOXO3 by phosphorylation at Ser644 (GLDFNFDsLISTQNV).
  Evidence (PMID 15084260; Homo sapiens, breast cancer cell): Ikkbeta phosphorylates foxo3a at ser644. Ikappab kinase (ikk) physically interacts with, phosphorylates, and inhibits foxo3a independent of akt and causes proteolysis of foxo3a via the ub-dependent proteasome pathway
  Evidence (PMID 19188143; Homo sapiens): Ikkbeta phosphorylates foxo3a at ser644. Ikappab kinase (ikk) physically interacts with, phosphorylates, and inhibits foxo3a independent of akt and causes proteolysis of foxo3a via the ub-dependent proteasome pathway
37. IKBKE (Inhibitor of nuclear factor kappa-B kinase subunit epsilon) down-regulates FOXO3 by phosphorylation at Ser644 (GLDFNFDsLISTQNV).
  Evidence (PMID 23691078; Homo sapiens): Ikbke phosphorylation and inhibition of foxo3a: a mechanism of ikbke oncogenic functionhere we report that ikbke regulates foxo3a through phosphorylation of foxo3a-ser644. The phosphorylation of foxo3a resulted in its degradation and nuclear-cytoplasmic translocation.
38. IKK-complex (complex: IKBKB, CHUK, IKBKG) destabilizes FOXO3 by phosphorylation at Ser644 (GLDFNFDsLISTQNV).
  Evidence (PMID 19188143; Homo sapiens): Ikkbeta phosphorylates foxo3a at ser644. Ikappab kinase (ikk) physically interacts with, phosphorylates, and inhibits foxo3a independent of akt and causes proteolysis of foxo3a via the ub-dependent proteasome pathway
39. IKK-complex (complex: IKBKB, CHUK, IKBKG) down-regulates FOXO3 by phosphorylation at Ser644 (GLDFNFDsLISTQNV).
  Evidence (PMID 15084260; Homo sapiens): Ikappab kinase promotes tumorigenesis through inhibition of forkhead foxo3a. The tnf treatment of ht-29 cells increased ikk-dependent foxo3 ser644 phosphorylation.
40. MAPK1 (Mitogen-activated protein kinase 1) destabilizes FOXO3 by phosphorylation at Ser294 (QLSKWPGsPTSRSSD), Ser425 (TKGSGLGsPTSSFNS), Ser344 (QDDDAPLsPMLYSSS).
  Evidence (PMID 18204439; Homo sapiens): Here, we show that erk downregulates forkhead box o 3a (foxo3a) by directly interacting with and phosphorylating foxo3a at ser 294, ser 344 and ser 425, which consequently promotes cell proliferation and tumorigenesisMDM2 is required for ERk-mediated FOXO3a degradation.
41. MAPK3 (Mitogen-activated protein kinase 3) destabilizes FOXO3 by phosphorylation at Ser294 (QLSKWPGsPTSRSSD), Ser344 (QDDDAPLsPMLYSSS), Ser425 (TKGSGLGsPTSSFNS).
  Evidence (PMID 19282669; Homo sapiens): Phosphorylation of foxo3a by erk1/2 at residues ser 294, ser 344 and ser 425 increases foxo3amdm2 interaction and enhances foxo3a degradation via an mdm2-dependent ubiquitin-proteasome pathway
42. MELK (Maternal embryonic leucine zipper kinase) down-regulates the quantity of FOXO3 by phosphorylation.
  Evidence (PMID 28938528; Homo sapiens): Further analysis indicated that FOXO1 and FOXO3, two known transcriptional regulators of p21, were phosphorylated by MELK and thus be involved in the induction of p21 after MELK inhibition. Our findings revealed that siRNA mediated MELK knockdown increased protein levels of FOXO1 and FOXO3, which might increase p21 transcriptional level in a p53 independent manner.
43. PIM (protein family: PIM1, PIM3, PIM2) down-regulates FOXO3 by phosphorylation at Ser253 (APRRRAVsMDNSNKY).
  Evidence (PMID 18593906; Homo sapiens): Pim-mediated phosphorylation and inactivation of forkhead transcription factors, foxo1a and foxo3a, was involved in the transcriptional repression of the p27(kip1) gene.
44. PIM (protein family: PIM1, PIM3, PIM2) down-regulates the activity of FOXO3 by phosphorylation at Thr32 (QSRPRSCtWPLQRPE).
  Evidence (PMID 18593906; Homo sapiens): Pim1s expression induced the phosphorylation of foxo3a (fig. 5a and b) and inactivated its transcriptional activity (fig. 5c). A previous report showed that phosphorylation at t32, s253, and s315 residues in foxo3a induced 14-3-3 binding, nuclear export, and proteasomemediated degradation (42).
45. PIM1 (Serine/threonine-protein kinase pim-1) down-regulates the activity of FOXO3 by phosphorylation at Thr32 (QSRPRSCtWPLQRPE).
  Evidence (PMID 18593906; Homo sapiens): Pim1s expression induced the phosphorylation of foxo3a (fig. 5a and b) and inactivated its transcriptional activity (fig. 5c). A previous report showed that phosphorylation at t32, s253, and s315 residues in foxo3a induced 14-3-3 binding, nuclear export, and proteasomemediated degradation (42).
46. PIM1 (Serine/threonine-protein kinase pim-1) down-regulates FOXO3 by phosphorylation at Ser253 (APRRRAVsMDNSNKY).
  Evidence (PMID 18593906; Homo sapiens): Pim-mediated phosphorylation and inactivation of forkhead transcription factors, foxo1a and foxo3a, was involved in the transcriptional repression of the p27(kip1) gene.
47. PLK1 (Serine/threonine-protein kinase PLK1) down-regulates the activity of FOXO3 by phosphorylation.
  Evidence (PMID 26280018; Homo sapiens): Furthermore, PLK1 can directly phosphorylate FOXO3 in an in vitro kinase assay. PLK1 induces translocation of FOXO3 from the nucleus to the cytoplasm and suppresses FOXO3 activity, measured by the decrease in the pro-apoptotic Bim protein levels and in the cell cycle inhibitor protein p27.
48. SGK1 (Serine/threonine-protein kinase Sgk1) down-regulates the activity of FOXO3 by phosphorylation at Ser315 (DFRSRTNsNASTVSG), Ser253 (APRRRAVsMDNSNKY), Thr32 (QSRPRSCtWPLQRPE).
  Evidence (PMID 11154281; Homo sapiens): We show here that sgk1, like akt, promotes cell survival and that it does so in part by phosphorylating and inactivating fkhrl1. However, sgk and akt display differences with respect to the efficacy with which they phosphorylate the three regulatory sites on fkhrl1. While both kinases can phosphorylate thr-32, sgk displays a marked preference for ser-315 whereas akt favors ser-253.
  Evidence (PMID 11154281; Homo sapiens): Protein kinase SGK mediates survival signals by phosphorylating the forkhead transcription factor FKHRL1 (FOXO3a) However, SGK and Akt display differences with respect to the efficacy with which they phosphorylate the three regulatory sites on FKHRL1. While both kinases can phosphorylate Thr-32, SGK displays a marked preference for Ser-315 whereas Akt favors Ser-253. These findings suggest that SGK and Akt may coordinately regulate the function of FKHRL1 by phosphorylating this transcription factor at distinct sites. The efficient phosphorylation of these three sites on FKHRL1 by SGK and Akt appears to be critical to the ability of growth factors to suppress FKHRL1-dependent transcription, thereby preventing FKHRL1 from inducing cell cycle arrest and apoptosis.
49. SGK2 (Serine/threonine-protein kinase Sgk2) down-regulates the activity of FOXO3 by phosphorylation at Thr32 (QSRPRSCtWPLQRPE), Ser253 (APRRRAVsMDNSNKY).
  Evidence (PMID 11154281; Homo sapiens): Protein kinase SGK mediates survival signals by phosphorylating the forkhead transcription factor FKHRL1 (FOXO3a) However, SGK and Akt display differences with respect to the efficacy with which they phosphorylate the three regulatory sites on FKHRL1. While both kinases can phosphorylate Thr-32, SGK displays a marked preference for Ser-315 whereas Akt favors Ser-253. These findings suggest that SGK and Akt may coordinately regulate the function of FKHRL1 by phosphorylating this transcription factor at distinct sites. The efficient phosphorylation of these three sites on FKHRL1 by SGK and Akt appears to be critical to the ability of growth factors to suppress FKHRL1-dependent transcription, thereby preventing FKHRL1 from inducing cell cycle arrest and apoptosis.
50. SGK3 (Serine/threonine-protein kinase Sgk3) down-regulates the activity of FOXO3 by phosphorylation at Ser253 (APRRRAVsMDNSNKY).
  Evidence (PMID 11154281; Homo sapiens): Protein kinase SGK mediates survival signals by phosphorylating the forkhead transcription factor FKHRL1 (FOXO3a) However, SGK and Akt display differences with respect to the efficacy with which they phosphorylate the three regulatory sites on FKHRL1. While both kinases can phosphorylate Thr-32, SGK displays a marked preference for Ser-315 whereas Akt favors Ser-253. These findings suggest that SGK and Akt may coordinately regulate the function of FKHRL1 by phosphorylating this transcription factor at distinct sites. The efficient phosphorylation of these three sites on FKHRL1 by SGK and Akt appears to be critical to the ability of growth factors to suppress FKHRL1-dependent transcription, thereby preventing FKHRL1 from inducing cell cycle arrest and apoptosis.
51. TYRO3 (Tyrosine-protein kinase receptor TYRO3) down-regulates the activity of FOXO3 by phosphorylation.
  Evidence (PMID 21291561; Homo sapiens): However, the present study in tPA and NMDA treated neurons establishes the link between PS mediated activation of Tyro3 and FKHRL1 phosphorylation which inactivates pro apoptotic FKHRL1 and mediates PS 's beneficial effects. We also show that inhibition of the extrinsic apoptotic cascade by PS requires Tyro3 mediated phosphorylation of FKHRL1 which in turn inhibits FasL production and FasL dependent caspase-8 activation in the extrinsic pathway.
52. TSC22D3 (TSC22 domain family protein 3) down-regulates the activity of FOXO3 by relocalization.
  Evidence (PMID 20018851; Homo sapiens): GILZ inhibits FOXO1, FOXO3, and FOXO4 transcriptional activities measured with natural or synthetic FOXO-responsive promoters in HL-60 cells.
53. FOXS1 (Forkhead box protein S1) represses the expression of FOXO3 by transcriptional regulation.
  Evidence (PMID 18288644; Bos taurus): Fkhl18 suppressed the transcriptional activity of FoxO3a and FoxO4.
54. PPARGC1A (Peroxisome proliferator-activated receptor gamma coactivator 1-alpha) represses the expression of FOXO3 by transcriptional regulation (indirect).
  Evidence (PMID 20404331; Mus musculus): Capacity of PGC-1alpha and PGC-1beta to inhibit FoxO3 and NFkappaB actions and proteolysis helps explain how exercise prevents muscle atrophy.overexpression of PGC-1_ inhibits muscle wasting induced by denervation, starvation, and even caFoxO3 expression
55. PRLR (Prolactin receptor) represses the expression of FOXO3 by transcriptional regulation (indirect).
  Evidence (PMID 17975019; Mus musculus): We also show that activation of RS represses the expression of the transcription factor Forkhead box O3 (FOXO3) and that of the enzyme galactose-1-phosphate uridyltransferase (Galt), two proteins known to be essential for normal follicular development.